MNXR105091: Ureidoglycolate hydrolase

Reaction: CO2 + glyoxylate + 2 NH4(+) = 2 H(+) + (S)-ureidoglycolate + H2O
Mass and charge balanced.
EC numbers: 3.5.1.116 (ureidoglycolate amidohydrolase); 3.5.3.19 (Transferred entry: 3.5.1.116)

The same reaction in each source database:
- BiGG UGLYCH (Ureidoglycolate hydrolase): CO2 CO2 + Glyoxylate + 2 Ammonium = 2 H+ + H2O H2O + (-)-Ureidoglycolate
- KEGG R00469 ((S)-ureidoglycolate amidohydrolase (decarboxylating)): (S)-Ureidoglycolate + H2O <=> Glyoxylate + 2 Ammonia + CO2
- MetaCyc UREIDOGLYCOLATE-HYDROLASE-RXN: 2 H+ + H2O + (S)-ureidoglycolate => 2 ammonium + CO2 + glyoxylate
- Rhea 19809: (S)-ureidoglycolate + H2O + 2 H(+) = glyoxylate + 2 NH4(+) + CO2
- SABIO-RK 230: H2O + (-)-Ureidoglycolate = CO2 + 2 NH3 + Glyoxylate
- ModelSEED rxn00327 ((S)-ureidoglycolate amidohydrolase (decarboxylating); R00469; Ureidoglycolate amidohydrolase (decarboxylating); Ureidoglycolate hydrolase; ureidoglycolate hydrolase): H2O + 2 H+ + Ureidoglycolate = CO2 + 2 NH3 + Glyoxalate
- ModelSEED rxn27427 (ureidoglycolate hydrolase; (S)-ureidoglycolate amidohydrolase (decarboxylating); UREIDOGLYCOLATE-HYDROLASE-RXN.r; Ureidoglycolate amidohydrolase (decarboxylating); Ureidoglycolate hydrolase): H2O + 2 H+ + Ureidoglycolate = CO2 + 2 NH3 + Glyoxalate
- ModelSEED rxn27428 (ureidoglycolate hydrolase; (S)-ureidoglycolate amidohydrolase (decarboxylating); UREIDOGLYCOLATE-HYDROLASE-RXN.x; Ureidoglycolate amidohydrolase (decarboxylating); Ureidoglycolate hydrolase): H2O + 2 H+ + Ureidoglycolate = CO2 + 2 NH3 + Glyoxalate
- ModelSEED rxn30069 (Ureidoglycolate hydrolase; (S)-ureidoglycolate amidohydrolase (decarboxylating); UGLYCH; Ureidoglycolate amidohydrolase (decarboxylating); ureidoglycolate hydrolase): H2O + 2 H+ + Ureidoglycolate = CO2 + 2 NH3 + Glyoxalate
- VMH UGLYCH: 2 h + Water + (-)-Ureidoglycolate => 2 Ammonium + Carbon dioxide + glyoxylate
